Candidate Homo sapiens genes, from OCR of the figure and alias matching: NOTCH4, NOTCH1, NOTCH3, NOTCH2

Caption: The Notch signaling pathway in cancerogenic events. The Notch pathway is implicated in a variety of tumorigenic processes. Specific receptors have been reported to facilitate tumorigenic events such as epithelial to mesenchymal transition (EMT), angiogenesis, maintenance of a hypoxic environment, proliferation, cancer stem cell self-renewal and immunomodulation.
Paper: Cancer Stem Cells, Quo Vadis? The Notch Signaling Pathway in Tumor Initiation and Progression. Christian T. Meisel, et al. Cells. 2020 Aug;9(8):1879. PMC7463613, F2
Pathway figure: Notch signaling pathway in cancerogenic events
